Type: protein
Organism: Homo sapiens

Curated causal relations that act on it:
serotonin (small molecule) up-regulates the activity of [this protein] by chemical activation.
  Evidence (PMID 25601315; Homo sapiens, neuron): Serotonin or 5-hydroxytryptamine (5-HT) remains one of the most widely studied chemical messengers. Serotonin produces a myriad of physiological effects in humans, mediated through 14 distinct receptor subtypes, of which 13 are G protein coupled receptors (GPCRs), and one ligand-gated cation channel

serotonin(1+) (small molecule) up-regulates the activity of [this protein] by chemical activation.
  Evidence (PMID 31160049; Homo sapiens, HEK-293A cell; Ligand-GPCR dataset): Here we systematically quantified ligand-induced interactions between 148 GPCRs and all 11 unique G alpha subunit C-termini. For each receptor, we probed chimeric G alpha subunit activation via a transforming growth factor-alpha (TGF alpha) shedding response in HEK293 cells lacking endogenous Gq/11- and G12/13- signaling.   We defined positive coupling if any member of the subfamily scored LogRAi ≥ -1 and negative coupling if all of the members scored LogRAi < -1 (Figure 3A-B). ROC analysis gives AUC = 0.78 (Figure S4A) when considering high-confidence known coupling data and suggested a threshold of LogRAi ≥ -1.0 for defining true couplings.   The score associated to this interaction has a LogRAi ≥ -1.0.

CDK5 (Cyclin-dependent kinase 5) down-regulates the activity of [this protein] by phosphorylation at Ser350 (ERQASLAsPSLRTSH).
  Evidence (PMID 32047117; Mus musculus, NG-108-15 cell): Cdk5 phosphorylates the 5-HT6R on serine 350 (Ser350) This suggests that the 5-HT6R is unable to interact with GPRIN1 when it is phosphorylated by Cdk5.

Regulated entity: HTR6
Identifier: P50406
Protein name: 5-hydroxytryptamine receptor 6